St3gal2 (MGI:MGI:99427)
Organism: Mus musculus
Type: Gene Ontology causal activity model

Annotated activities:
- St3gal2 has beta-galactoside (CMP) alpha-2,3-sialyltransferase activity [direct assay: PMID 9184827]
- St3gal2 acts causally upstream of or within glycoprotein biosynthetic process [direct assay: PMID 9184827]